CYB5R3: pathway-derived functional interactions
Reactome functional interaction network. Organism: Homo sapiens.

CYB5R3 acts on [catalysis] CYB5A.
CYB5R3 is functionally linked, without direction, to [same complex] CYB5B, MTARC1, MTARC2.